Tetrahydrofolate interconversion in Ligilactobacillus salivarius (strain UCC118) (Lactobacillus salivarius)

Class: One-carbon metabolism

Member: Formate--tetrahydrofolate ligase, gene fhs (LSL_0842), UniProt Q1WTW0, EC 6.3.4.3
  (6S)-5,6,7,8-tetrahydrofolate + formate + ATP = (6R)-10-formyltetrahydrofolate + ADP + phosphate [RHEA:20221]
  Evidence for the pathway: by sequence model
Member: Bifunctional protein FolD, gene folD (LSL_0533), UniProt Q1WUJ3, EC 1.5.1.5, 3.5.4.9
  (6R)-5,10-methylene-5,6,7,8-tetrahydrofolate + NADP(+) = (6R)-5,10-methenyltetrahydrofolate + NADPH [RHEA:22812]
  (6R)-5,10-methenyltetrahydrofolate + H2O = (6R)-10-formyltetrahydrofolate + H(+) [RHEA:23700]
  Evidence for the pathway: by sequence model
Member: Serine hydroxymethyltransferase, gene glyA (LSL_0878), UniProt Q1WTR3, EC 2.1.2.1
  (6R)-5,10-methylene-5,6,7,8-tetrahydrofolate + glycine + H2O = (6S)-5,6,7,8-tetrahydrofolate + L-serine [RHEA:15481]
  Cofactors: pyridoxal 5'-phosphate
  Location: Cytoplasm
  Evidence for the pathway: by sequence model
